Ighg3 (MGI:MGI:2144790)
Organism: Mus musculus
Type: Gene Ontology causal activity model

Annotated activities:
- Ighg3 has antigen binding [PMID 16492738]
- Ighg3 has antigen binding; occurs in serum [PMID 14988498]
- Ighg3 acts causally upstream of or within phagocytosis, recognition [PMID 11911823]
- Ighg3 acts causally upstream of or within positive regulation of type IIa hypersensitivity [PMID 11901193]
- Ighg3 acts causally upstream of or within humoral immune response mediated by circulating immunoglobulin [PMID 16492738]
- Ighg3 acts causally upstream of or within complement activation, classical pathway [PMID 11901193]
- Ighg3 acts causally upstream of or within phagocytosis, engulfment [PMID 11911823]
- Ighg3 acts causally upstream of or within positive regulation of phagocytosis [PMID 9551950]
- Ighg3 acts causally upstream of or within immunoglobulin mediated immune response [PMID 8418208]
Other statements:
- Ighg3 (located in extracellular region) [PMID 9707605]
- Ighg3 (part of immunoglobulin complex, circulating (part of serum)) [PMID 14988498]
- Ighg3 (part of immunoglobulin complex, circulating) [PMID 8418208]